Transcription factor: jumu (jumeau)
Species: Drosophila melanogaster
Database: DroID transcription factor to gene interactions

Targets from modENCODE-24-JAN-11 (974):
CG6398 p23 Rpn5 COX5A Dref waw Su(z)2 PNPase Nlp Usp5 Stip1 CG18787 FBgn0050007 boi sofe pygo superdeath CG5886 Actn CG5808 RNaseZ MBD-like Nelf-A CG33502 CG34293
AP-1gamma CG9135 mus304 Rsbp15 dgt1 Ubqn timeout ND-PDSW eIF3j CG30015 Chchd3 dnc stx CG32280 a6 CG7985 Nuak hzg CG7943 PSMG1 Hs2st ana2 Mrtf RpL32 frj
FBgn0259705 Pli CG7728 aPKC Mob2 fs(2)ltoPP43 mRpL18 CG3337 smid Art1 spn-D rgr chic CG2310 Gapdh1 Torsin mthl5 Rcd-1 Graf CG10859 CG4497 Ptpmeg Daxx Taf1 Dso2
rictor HisCl1 CG11596 AP-1-2beta CG18259 CG7083 CG30108 Caper Srp14 Bdp1 Alh moi Elp2 CenB1A CG7139 Dph4 raptor BtbVII pes Syx6 CSN5 msk Dp Vav CG3436
Septin4 Fcp3C sni fs(1)K10 GCS1 Prx6a CG6707 bigmax CSN6 drl Lnpk CG3552 CG6695 RpS14b Srp54 pds5 Mppe Nop60B Hus1-like RpS8 Nsf2 blot dx TTLL12 Dredd
RpLP1 ox wake Dpm2 SMC2 Pih1D1 Rab7 Hmr CG4572 CG4186 Bap170 Vps26 cyp33 usp PCNA2 Agpat4 Myo31DF Hmt4-20 Taz CG11403 FBgn0022246 pcm CG9853 levy Task7
Ku80 CG33111 RecQ5 CG3253 hay CG14647 nod Pif1 Pep Su(var)2-10 CG13551 Fs(2)Ket CG12159 osi Sgt1 ras RasGAP1 lok CG3511 Rab21 Meics conv CG3857 Prosap Elys
DnaJ-60 pad CG12128 hfp drk fz4 RhoGAP54D pico HnRNP-K dlt Cbp20 Rab8 AIMP1 Surf6 CG5167 l(2)k01209 CG31523 Art4 mRpL34 RpLP0-like Pgi CG11178 EMC1 CG33228 MTPAP
pic spoon ND-18 mab-21 CG4293 eIF4E6 CG10516 Xrp1 CG5543 CG3281 por DIP2 Mapmodulin RpL37-1 XNP Amun ATPsynD Nfs1 Gmer MED23 Mitofilin Piezo CG6923 ND-B8 BORCS6
CG31908 CG44774 LeuRS-m Cpsf73 Trmt6 CG1847 Rbp1 CG4360 CG6191 TBPH Sec24AB eEF2 toc Fancd2 msl-2 Ptp10D Spt6 sau Chd1 Prp3 Klp3A CG14434 Lrr47 Gos28 mus201
Taf7 Pms2 ssp3 CG7130 Idi APC4 PIG-C CG12909 Act42A MED6 fs(1)h CG13850 Lk6 CG11695 CG4553 UQCR-6.4 kz BRWD3 CG6565 Sar1 FBgn0013984 klar thoc7 Dhx15 CG4049
CG32857 Su(dx) Rac2 CG31125 Nup358 alt Cyfip Polr3D loco Mms19 Ada3 Cdk7 Sec61alpha CG18789 CG9328 CG17658 Son CG3652 ssh Naa15-16 CG6664 mrj Prp19 l(3)07882 CG12096
CG30161 Itpr e(y)2 Arf1 Vinc BTBD9 SmD3 BBS1 fy l(3)psg2 eIF3i z tweek CG2260 CG3156 Atac3 Nrx-IV CG13339 CG10979 Dg FBgn0003732 eEF1beta Dyb Stt3A CG9609
CG42542 CG13430 Patr-1 brv3 Hat1 CG14270 mxc Uba1 CG42556 Not1 CG15387 Deaf1 CG2698 dome CG5116 wech CG9084 CG10053 CG12822 mRpL16 pkaap Sema1b mRpL3 CG4424 Polr1D
Rab27 CG11456 Ranbp21 bif RpL8 CG15514 Epp Rpt5 Upf3 Cog3 CG13751 Cdc50 cue Acbp1 Polr2E RpL7A FBgn0015324 CG8298 CG9399 Pgam5 Spc105R velo PolrMT m-cup Gga
CG33116 alpha-Man-IIa CG31776 sesB Txl Dlip2 Polr2H alph CG6693 PCNA CG10803 FBgn0014002 Gpo1 nrv2 bbx CG8176 CG15892 RpS28a mid RyR bcd rpk Mgat2 CG13029 CstF50
Rad60 Mi-2 bur Vps33B eIF3l CG15484 nudE CG17977 kuz Tmep CG2186 Strn-Mlck Nph MESR4 flfl Trxr1 Rcd1 Df31 Fur1 CG6833 Non2 Nt5c CG12713 Idh3a CG3036
CG31021 CG34140 rdgB IntS6 yem tyf SF2 CG3662 Rab11 Psa CG10927 Hmu FBgn0000409 TyrRS RhoGAP92B noi Decay CG1513 CG3700 Sbat Bap60 Rpt2 RpLP0 Coa7 CG11247
E(bx) sordd1 CG30016 CG30394 GstT4 msl-3 barr NTPase FBgn0035002 hbn CG42488 CG1801 CG33181 RpL4 CG34308 Fer2LCH CG8389 CG42232 CG9641 RpL18A Mvb12 SNRPG CG13894 Trx2 Snap29
trx CG13599 Rint1 Qtzl CG1943 dom wac Cks30A Alr Ppat-Dpck CG18661 nocte CG9257 Kdm3 CG7879 HP5 PolQ CG30109 lig dco Ent2 cos bves Papst2 CG5554
Prosalpha1 Dis3l2 Magi CG8366 l(3)04053 ago Secp43 ss e(y)3 MED18 l(2)k05819 Fibp pea Nup35 mars RhoGEF3 CG11756 FBgn0259700 Rassf Chrac-14 CG33169 cic CG7218 CG5080 Cdc37
emb FBgn0262742 Nup205 GCS2alpha Saf-B prd1 Map205 lin mthl14 Tap42 CG5569 trr TfIIA-S D12 rho-7 snf Zip99C mbc Zw10 14-3-3zeta His2Av Ipk1 Eip75B alpha-Spec Ing3
14-3-3epsilon CycD Dab Vps2 SF1 Trmt61 Ns2 ncd CG10098 Su(Tpl) Atg8a msl-1 Ide Fsn Gp93 CG18853 APC7 PolZ1 FBgn0032915 RanBP3 CG5916 PAN2 crp SrpRbeta Ercc1
Cyp9f2 E(spl)m4-BFM ttv CG16972 Kap-alpha3 Gale RpL22 B4 CG4041 aurA Mtch ovo Sirt2 mthl1 CG6094 CG44325 nero Sec5 ktub BORCS7 eIF1A Mybbp1A GramD1B His3.3A RhoBTB
homer RpL30 CG1951 Prim1 blw Raf CG17078 CG5003 Kpc1 CG15602 AP-2alpha ND-B14.5B rngo CG12974 hyd Noc3 MRP indra Caf1-180 TppII pzg ND-MWFE mRpS17 CG6966 CG4686
Fatp1 CBP SdhC Fkbp39 CG2889 Eglp4 Pis sordd2 CG31635 CG42633 lectin-22C exu fax CG7369 Det cav SMSr Gprk2 CG17065 Cpes EloA spi trbl lbe CG42568
sol CG6961 FBgn0050118 Ifrd1 Bacc ebi l(3)87Df Diedel RpL13 CG7849 UQCR-C2 alien Atxn7 Cul1 CG9536 CG15891 Cpr31A CG4281 CG7655 CG15912 CG3587 Taf8 RhoGEF4 Dcps MagR
SkpA CoRest CG4098 Pof Ccdc114 AMPKalpha CG14545 Fancm CG3184 Bsg lilli Hph CG4074 Naxe AP-1mu Miro CG6179 Tango11 Dph1 Lam pk Cand1 lin-52 nesd pAbp
Kap3 Dgkepsilon CG6891 mRpS14 Fcp1 asl cert CG4970 Rcc1 Ssrp FBgn0033059 smo PRL-1 Prosalpha1R uzip retm PIG-L CG7536 GM130 Atg13 Dlg5 CG7110 D1 MED11 CG2059
Pino phol Gcna Mondo CG10254 CG12112 Hel25E Tip60 eIF4A CG14186 Rtnl1 BCAS2 Pect Mcr CG30122 Trf4-1 RpL34a CG8032 RhoU spdi Ugt316A1 Act5C eIF1 CG8204 Gp150
Taf13 Tgs1 CG5262 N rswl thoc6 mtd CG3634 RpL24-like CG8388 Mcm5 Mfe2 pll CG5439 ND-19 Gug schlank Nt5a eIF4G2 Atg10 Nup37 CG33170 RpL3 Pus10 IntS14
Hap40 CG42673 CG7394 CG32533 CG7156 fwe brat Rab30 CG42239 Lnk FBgn0031842 CG9406 mRpL37 CG9578 RalGPS Vps39 CG3815 htk MED28 CG12010 CG3165 Evi5 ClpX La arm
CG33158 pita Pbp95 Sfmbt RtGEF RpL13A CG15771 Etl1 Rca1 Rho1 CG3407 SMC1 Exo84 Nmnat CG10366 Alg13 Mkp spag Cbp80 EloB S6KL twin mRpL47 TfIIA-L CG12016
Nrd1 FBgn0022772 CG10321 CycT yrt CG4239 FBgn0265434 CG2924 CG7872 Rab4 su(sable) PGAP1 CG9581 Gbs-70E Spec2 CG10576 Rpn2 Ctr9 MME1 Ufl1 CG12106 Slbp HPS4 Skp2 CG30344
rump Cap-D2 chif RpL41 CG14036 CG30423 U2af38 ex wmd Asator ca galla-1 CSN3 Aldh-III CG18273 CG12379 Ndc1 CG3176 fand CG2124 Rab23 FBgn0052500 rod Mical l(3)73Ah
Trap1 msps ND-15 Psi CG32276 CG2246 RpS27 Arp2 tral ens DUBAI Pi4KIIIalpha CG6073 FBgn0259704 Ssb-c31a CG4622 mAcon1 Su(var)205 mRpS31 puml CG9992 Brr2 CG34348 CG8414 scny
Git CG1910 pim CG1677 CSN7 icln Wnk Axn CG30020 spas mRpL35 Naa80 sti glo Sfxn2 Klp10A CG6180 Fer1HCH Wnt5 nonC Naxd gro CG15525 CG1103 NtR
Rip11 mRpL55 RpL36 srl CG43658 Pfrx psidin ssp2 gsb Ythdc1 cerv HIPP1 Mic26-27 FBgn0035416 Rubicon RpL27 fl(2)d Ctl2 Sps1 CG11563 cv CG5276 Nup98-96 CkIIalpha-i1 CG14339
Hgsnat LBR Larp7 lqfR POSH ball CG4854 CG13690 Liprin-alpha Nt5b CG10435 Dhc64C scaf6 AP-2sigma Arp3 AMPdeam Bub3 CG4455 mei-38 Usf Oda Kat60 JhI-21 RpL28
